Pathway: chorismate biosynthesis
Organism: Aspergillus nidulans (strain FGSC A4 / ATCC 38163 / CBS 112.46 / NRRL 194 / M139) (Emericella nidulans)

Class: Metabolic intermediate biosynthesis

Sub-pathway: chorismate from D-erythrose 4-phosphate and phosphoenolpyruvate
Step 2 of 7: Pentafunctional AROM polypeptide, gene aromA, UniProt P07547, EC 4.2.3.4, 2.5.1.19, 2.7.1.71, 4.2.1.10, 1.1.1.25
  7-phospho-2-dehydro-3-deoxy-D-arabino-heptonate = 3-dehydroquinate + phosphate [RHEA:21968]
  3-dehydroquinate = 3-dehydroshikimate + H2O [RHEA:21096]
  shikimate + NADP(+) = 3-dehydroshikimate + NADPH + H(+) [RHEA:17737]
  shikimate + ATP = 3-phosphoshikimate + ADP + H(+) [RHEA:13121]
  3-phosphoshikimate + phosphoenolpyruvate = 5-O-(1-carboxyvinyl)-3-phosphoshikimate + phosphate [RHEA:21256]
  Cofactors: Zn(2+)
  Location: Cytoplasm
  Evidence for the pathway: by sequence model
Step 3 of 7: Pentafunctional AROM polypeptide, gene aromA, UniProt P07547, EC 4.2.3.4, 2.5.1.19, 2.7.1.71, 4.2.1.10, 1.1.1.25
  7-phospho-2-dehydro-3-deoxy-D-arabino-heptonate = 3-dehydroquinate + phosphate [RHEA:21968]
  3-dehydroquinate = 3-dehydroshikimate + H2O [RHEA:21096]
  shikimate + NADP(+) = 3-dehydroshikimate + NADPH + H(+) [RHEA:17737]
  shikimate + ATP = 3-phosphoshikimate + ADP + H(+) [RHEA:13121]
  3-phosphoshikimate + phosphoenolpyruvate = 5-O-(1-carboxyvinyl)-3-phosphoshikimate + phosphate [RHEA:21256]
  Cofactors: Zn(2+)
  Location: Cytoplasm
  Evidence for the pathway: by sequence model
Step 4 of 7: Pentafunctional AROM polypeptide, gene aromA, UniProt P07547, EC 4.2.3.4, 2.5.1.19, 2.7.1.71, 4.2.1.10, 1.1.1.25
  7-phospho-2-dehydro-3-deoxy-D-arabino-heptonate = 3-dehydroquinate + phosphate [RHEA:21968]
  3-dehydroquinate = 3-dehydroshikimate + H2O [RHEA:21096]
  shikimate + NADP(+) = 3-dehydroshikimate + NADPH + H(+) [RHEA:17737]
  shikimate + ATP = 3-phosphoshikimate + ADP + H(+) [RHEA:13121]
  3-phosphoshikimate + phosphoenolpyruvate = 5-O-(1-carboxyvinyl)-3-phosphoshikimate + phosphate [RHEA:21256]
  Cofactors: Zn(2+)
  Location: Cytoplasm
  Function: The AROM polypeptide catalyzes 5 consecutive enzymatic reactions in prechorismate polyaromatic amino acid biosynthesis.
  Evidence for the pathway: by sequence model
Step 5 of 7: Pentafunctional AROM polypeptide, gene aromA, UniProt P07547, EC 4.2.3.4, 2.5.1.19, 2.7.1.71, 4.2.1.10, 1.1.1.25
  7-phospho-2-dehydro-3-deoxy-D-arabino-heptonate = 3-dehydroquinate + phosphate [RHEA:21968]
  3-dehydroquinate = 3-dehydroshikimate + H2O [RHEA:21096]
  shikimate + NADP(+) = 3-dehydroshikimate + NADPH + H(+) [RHEA:17737]
  shikimate + ATP = 3-phosphoshikimate + ADP + H(+) [RHEA:13121]
  3-phosphoshikimate + phosphoenolpyruvate = 5-O-(1-carboxyvinyl)-3-phosphoshikimate + phosphate [RHEA:21256]
  Cofactors: Zn(2+)
  Location: Cytoplasm
  Function: The AROM polypeptide catalyzes 5 consecutive enzymatic reactions in prechorismate polyaromatic amino acid biosynthesis.
  Evidence for the pathway: by sequence model
Step 6 of 7: Pentafunctional AROM polypeptide, gene aromA, UniProt P07547, EC 4.2.3.4, 2.5.1.19, 2.7.1.71, 4.2.1.10, 1.1.1.25
  7-phospho-2-dehydro-3-deoxy-D-arabino-heptonate = 3-dehydroquinate + phosphate [RHEA:21968]
  3-dehydroquinate = 3-dehydroshikimate + H2O [RHEA:21096]
  shikimate + NADP(+) = 3-dehydroshikimate + NADPH + H(+) [RHEA:17737]
  shikimate + ATP = 3-phosphoshikimate + ADP + H(+) [RHEA:13121]
  3-phosphoshikimate + phosphoenolpyruvate = 5-O-(1-carboxyvinyl)-3-phosphoshikimate + phosphate [RHEA:21256]
  Cofactors: Zn(2+)
  Location: Cytoplasm
  Function: The AROM polypeptide catalyzes 5 consecutive enzymatic reactions in prechorismate polyaromatic amino acid biosynthesis.
  Evidence for the pathway: by sequence model
